EC 1.1.1.117: D-arabinose 1-dehydrogenase [NAD(P)(+)]

Reaction catalysed:
- D-arabinose + NADP(+) = D-arabinono-1,4-lactone + NADPH + H(+)
- D-arabinose + NAD(+) = D-arabinono-1,4-lactone + NADH + H(+)
Comments:
- Also acts on L-galactose, 6-deoxy- and 3,6-dideoxy-L-galactose.
Class: Oxidoreductases (EC 1.-.-.-) > Acting on the CH-OH group of donors (EC 1.1.-.-) > With NAD(+) or NADP(+) as acceptor (EC 1.1.1.-)
Rhea reactions: D-arabinose + NAD(+) = D-arabinono-1,4-lactone + NADH + H(+) (RHEA:20457); D-arabinose + NADP(+) = D-arabinono-1,4-lactone + NADPH + H(+) (RHEA:21892)

Swiss-Prot proteins (1 in 1 organisms):
- Saccharomyces cerevisiae (strain ATCC 204508 / S288c) (Baker's yeast): ARA1 (P38115)
